Pathway figure: Mechanistic model for the cytoprotective effect of HIV-1 infection and Tat expression
Paper: Akt inhibitors as an HIV-1 infected macrophage-specific anti-viral therapy. Pauline Chugh, et al. Retrovirology. 2008;5:11-11. PMC2265748, F7

Caption: Mechanistic model for the cytoprotective effect of HIV-1 infection and Tat expression. A summary of the findings induced by HIV-1 infection and intracellular Tat expression, including the mechanistic actions leading to activation of the PI3K/Akt pathway and subsequent long-term survival of macrophages, is shown. Observed alterations in the signaling pathway induced by HIV-1 infection are shown in block arrows. The dotted arrow indicates an alternative possible cytoprotective effect caused by p53 downregulation. Akt with asterisk denotes the activated/phosphorylated form of the protein.
